# RPN2
Organism: Homo sapiens
Identifier: P04844
Protein name: Dolichyl-diphosphooligosaccharide--protein glycosyltransferase subunit 2

Regulation collected from pathway and interaction resources:
- Signalling regulators without a cited paper, each activates RPN2: SEC11A, SEC11C, SPCS1, SPCS2, SPCS3, SRPRA, SRPRB [Wang]
- hsa-miR-378;hsa-miR-378* targets the mRNA of RPN2 [ncRDeathDB; PMID 24680769]
- hsa-miR-378a-3p targets the mRNA of RPN2 [ncRDeathDB; PMID 24680769]
- hsa-miR-378b targets the mRNA of RPN2 [ncRDeathDB; PMID 24680769]
- hsa-miR-378c targets the mRNA of RPN2 [ncRDeathDB; PMID 24680769]
- hsa-miR-378d targets the mRNA of RPN2 [ncRDeathDB; PMID 24680769]
- hsa-miR-378e targets the mRNA of RPN2 [ncRDeathDB; PMID 24680769]
- hsa-miR-378f targets the mRNA of RPN2 [ncRDeathDB; PMID 24680769]
- hsa-miR-378g targets the mRNA of RPN2 [ncRDeathDB; PMID 24680769]
- hsa-miR-378h targets the mRNA of RPN2 [ncRDeathDB; PMID 24680769]
- hsa-miR-378i targets the mRNA of RPN2 [ncRDeathDB; PMID 24680769]
- hsa-miR-378j targets the mRNA of RPN2 [ncRDeathDB; PMID 24680769]
- Binding partners, no direction known: DDOST [HINT, Wang; PMID 31831667, 33961781, 35271311, 36697828, 38670073]; EZH2 [HPRD, SPIKE; PMID 16169070]; NDRG1 [HPRD, SPIKE; PMID 17220478, 17145710]; RPN1 [HINT, Wang; PMID 31831667, 33961781, 35271311, 36697828, 38670073]

Intercellular roles and location: intracellular, plasma membrane transmembrane, transmembrane